Pathway: protein lipoylation via endogenous pathway
Organism: Porphyromonas gingivalis (strain ATCC 33277 / DSM 20709 / CIP 103683 / JCM 12257 / NCTC 11834 / 2561)

Class: Protein modification

Sub-pathway: protein N(6)-(lipoyl)lysine from octanoyl-[acyl-carrier-protein]
Step 2 of 2: Lipoyl synthase, gene lipA (PGN_1468), UniProt B2RKU2, EC 2.8.1.8
  [[Fe-S] cluster scaffold protein carrying a second [4Fe-4S](2+) cluster] + N(6)-octanoyl-L-lysyl-[protein] + 2 oxidized [2Fe-2S]-[ferredoxin] + 2 S-adenosyl-L-methionine + 4 H(+) = [[Fe-S] cluster scaffold protein] + N(6)-[(R)-dihydrolipoyl]-L-lysyl-[protein] + 4 Fe(3+) + 2 hydrogen sulfide + 2 5'-deoxyadenosine + 2 L-methionine + 2 reduced [2Fe-2S]-[ferredoxin] [RHEA:16585]
  Cofactors: [4Fe-4S] cluster
  Location: Cytoplasm
  Evidence for the pathway: by sequence model
